PHF20 (PHD finger protein 20)
Homo sapiens, PhosphoSitePlus regulatory sites

Protein type: ACETYLTRANSFERASE; Acetyltransferase; C2H2-type zinc finger protein; DNA-binding; Nuclear envelope
UniProt: Q9BVI0

Modified sites with a known effect (1):
- S291 phosphorylation: ELRRRKIsKGCEVPL | function: protein degradation; molecular association, regulation; intracellular localization | process: cell cycle regulation; carcinogenesis, induced; cell growth, induced; apoptosis, inhibited; transcription, inhibited | other binding: DNA (disrupted) | note: induces degradation of p53 | PMID 22334668; 22975685
